Biological pathway analysis across sunitinib-treated patient clusters
Post-Transcriptional Modification Integration for Ligand–Receptor Cellular Network Inference. Pierre Giroux, et al. Mol Cell Proteomics. 2026 Mar;25(3). PMC12933558, F6

Biological pathway analysis across sunitinib-treated patient clusters.A, pathway significance obtained with expression and phosphorylation data in T-cell–infiltrated and progenitor cell–infiltrated clusters. B, selected proteins and pathways involved in progenitor or T-cell infiltration. Annotations concerning delta values and p values are presented in Supplemental Fig. S1. C, selected proteins and pathways involved in response to sunitinib. In responder patients, cell proliferation pathways are inactivated because of VEGFR inhibition by sunitinib. D, pathway significance obtained with expression and phosphorylation data in responder and nonresponder clusters. PTM integration for ligand–receptor interaction inference. PTM, post-translational modification; VEGFR, vascular endothelial growth factor receptor

Candidate Homo sapiens genes, from OCR of the figure and alias matching: EGFR, GAB1, CBL, SEMA3A, STAT3, PXN, MTOR, PRKCD
